# Plasma membrane fumarate reductase complex
Organism: Escherichia coli K-12
Complex Portal accession: CPX-1967
Also called: QFR complex; quinol-fumarate reductase respiratory complex; fumarate reductase complex
Assembly: Heterotetramer

Catalyzes the terminal step of anaerobic respiration. Electrons are donated to membrane-bound subunits FrdC and FrdD by 2 quinol (hydroquinone) molecules and transferred to a flavin adenine nucleotide (FAD, covalently-bound to subunit FrdA) through three distinct Fe-S clusters (within subunit FrdB). Ultimately, the electrons are used to reduce FAD-bound fumarate to succinate. Electrons can also be transported in the opposite direction where they are donated by succinate and ultimately reduce quinone to quinol. Member of the Complex II family. The functionally inverse complex found in aerobic respiration is the SQR complex (CPX-1931).

Properties: QFR is composed of a FAD-binding catalytic subunit FrdA, a Fe-S cluster-containing electron transfer subunit FrdB and the transmembrane subunits FrdC and FrdD. Fumarate binds to the FrdA-bound FAD cofactor and the quinol molecules bind to 2 binding sites in the FrdC-FrdD dimer interface. FrdA and FrdB comprise the cytoplasmic, soluble, subunits of the complex, whereas FrdC and FrdD make up the hydrophobic, transmembrane subunits.

Gene Ontology: fumarate reductase complex (GO:0045283); membrane (GO:0016020); anaerobic electron transport chain (GO:0019645); oxidoreductase activity, acting on the CH-CH group of donors, quinone or related compound as acceptor (GO:0016635); electron transfer activity (GO:0009055); quinone binding (GO:0048038)

Components:
1. FAD (CHEBI:16238), 1 copy
2. hydroquinone (CHEBI:17594), 2 copies
3. tetra-mu3-sulfido-tetrairon(0) (CHEBI:33725), 1 copy
4. di-mu-sulfido-diiron(0) (CHEBI:33739), 1 copy
5. tri-mu-sulfido-mu3-sulfido-triiron(0) (CHEBI:47402), 1 copy
6. frdA (Fumarate reductase flavoprotein subunit, UniProt P00363), 1 copy
7. frdC (Fumarate reductase subunit C, UniProt P0A8Q0), 1 copy
8. frdD (Fumarate reductase subunit D, UniProt P0A8Q3), 1 copy
9. frdB (Fumarate reductase iron-sulfur subunit, UniProt P0AC47), 1 copy

EC: 1.3.5.1
Rhea reactions: RHEA:40523
PDB structures: 1l0v
Evidence: physical interaction evidence used in manual assertion (ECO:0000353); intact:EBI-1033003
References: PMID 11850430